GATA2 (GATA binding protein 2) (part 1 of 2)
Homo sapiens, OmniPath curated transcription factor targets

Targets, with the resources that list them (729):
- PRG2: CollecTRI, DoRothEA, ExTRI, NTNU.Curated, TRRUST; PMID 10438731, 9558404
- SULT2A1: CollecTRI, ENCODE-distal, TRRUST; PMID 22865859
- KLF1: CollecTRI, ENCODE-proximal, SIGNOR; PMID 8195185
- RSRP1: DoRothEA, PAZAR; PMID 21808000
- LRRC61: ENCODE-proximal
- COL9A3: ENCODE-distal
- ERVW-1: CollecTRI, DoRothEA, TRRUST; PMID 15888734
- FDPS: CollecTRI, DoRothEA, DoRothEA-A, HOCOMOCO, ORegAnno; PMID 22951020
- TIPE1: CollecTRI, DoRothEA, DoRothEA-A, ENCODE-distal, ORegAnno, PAZAR; PMID 22951020
- LGR5: ENCODE-distal
- RIPOR3: ENCODE-distal
- DCHS1: ARACNe-GTEx, DoRothEA, ENCODE-distal, PAZAR
- TNFRSF1A: DoRothEA, ENCODE-distal, ENCODE-proximal, PAZAR
- RBM27: DoRothEA, ENCODE-proximal, PAZAR
- UPB1: DoRothEA, ENCODE-proximal, PAZAR
- PDCD1LG2: DoRothEA, ENCODE-proximal, PAZAR
- SELENOP: ENCODE-distal
- THAP7: ENCODE-proximal
- MS4A2: ARACNe-GTEx, CollecTRI, DoRothEA, ExTRI, NTNU.Curated, Pavlidis2021, TRRUST; PMID 24639354
- GAGE1: ENCODE-distal
- H2AC17: DoRothEA, ENCODE-proximal, PAZAR
- ERV3-1: DoRothEA, ENCODE-proximal, JASPAR, PAZAR
- LYL1: ARACNe-GTEx, CollecTRI, DoRothEA, DoRothEA-A, ENCODE-proximal, ORegAnno, PAZAR; PMID 22951020
- RHAG: ENCODE-proximal
- EGFL7: ARACNe-GTEx, CollecTRI, DoRothEA, ENCODE-proximal, ExTRI, GEREDB, NTNU.Curated, PAZAR; PMID 20808444
- LPAR1: ENCODE-distal
- LAMB1: DoRothEA, ENCODE-proximal, PAZAR
- TXNRD2: DoRothEA, ENCODE-proximal, PAZAR
- SERPIND1: DoRothEA, ENCODE-proximal, PAZAR
- RNASE4: DoRothEA, ENCODE-distal, HOCOMOCO, PAZAR
- AMOTL1: CollecTRI, DoRothEA, DoRothEA-A, HOCOMOCO, ORegAnno, PAZAR, ReMap; PMID 22951020
- ST6GAL1: DoRothEA, ENCODE-proximal, PAZAR, ReMap
- SULT1A1: ENCODE-distal
- KYAT1: ENCODE-proximal
- IGSF1: DoRothEA, ENCODE-distal, PAZAR
- ZNF117: ENCODE-proximal
- STX12 (syntaxin 12): DoRothEA, PAZAR; PMID 21808000
- HERC1: DoRothEA, ENCODE-proximal, HOCOMOCO, PAZAR, ReMap
- TAS2R5: ENCODE-proximal
- HMBS (hydroxymethylbilane synthase): ENCODE-proximal
- DKK1: DoRothEA, ENCODE-proximal, PAZAR
- CLIC4: DoRothEA, PAZAR; PMID 21808000
- ABCB4: ENCODE-distal
- RERE: DoRothEA, PAZAR, ReMap; PMID 21808000
- AMOTL2 (angiomotin like 2): DoRothEA, ENCODE-proximal, PAZAR
- MCFD2: DoRothEA, ENCODE-distal, ENCODE-proximal, JASPAR, PAZAR
- POSTN: ENCODE-distal
- MAPRE2: DoRothEA, ENCODE-proximal, PAZAR
- COL4A2: DoRothEA, ENCODE-distal, PAZAR
- PDE4DIP (phosphodiesterase 4D interacting protein): DoRothEA, ENCODE-proximal, PAZAR
- NEMF (nuclear export mediator factor): DoRothEA, ENCODE-proximal, PAZAR
- GAGE2D: ENCODE-distal
- NPIPA1: ENCODE-distal
- DUSP9: ENCODE-distal
- TEF: DoRothEA, ORegAnno; PMID 22951020
- GPR132: ENCODE-distal
- SPMIP3 (sperm microtubule inner protein 3): DoRothEA, ENCODE-proximal, PAZAR
- ZEB1: DoRothEA, ENCODE-distal, PAZAR
- PPIL2 (peptidylprolyl isomerase like 2): ENCODE-proximal
- TCF12: DoRothEA, ENCODE-distal, PAZAR, ReMap
- C4orf46: DoRothEA, ORegAnno; PMID 22951020
- SP5: DoRothEA, ENCODE-distal, PAZAR
- EYA3: DoRothEA, PAZAR; PMID 21808000
- ERG: ARACNe-GTEx, DoRothEA, ENCODE-proximal, HOCOMOCO, PAZAR
- KCNH2: ENCODE-proximal
- PKD2L2: DoRothEA, ENCODE-proximal, PAZAR
- NDST1: DoRothEA, ENCODE-proximal, PAZAR
- LUZP1: DoRothEA, PAZAR; PMID 21808000
- PAFAH2: DoRothEA, PAZAR; PMID 21808000
- INSIG2: DoRothEA, ENCODE-distal, PAZAR
- ST3GAL6: DoRothEA, ENCODE-proximal, PAZAR
- ATF6B: ENCODE-proximal
- RGS3: DoRothEA, ENCODE-proximal, JASPAR, PAZAR
- RANBP1: ENCODE-proximal
- GYPE (glycophorin E (MNS blood group)): ENCODE-proximal
- FOXO3 (forkhead box O3): CollecTRI, DoRothEA, DoRothEA-A, ENCODE-proximal, ORegAnno, PAZAR, ReMap; PMID 22951020
- PFDN1: DoRothEA, ENCODE-proximal, JASPAR, PAZAR
- YPEL1: ENCODE-proximal
- YDJC: ENCODE-proximal
- STX5: ENCODE-proximal
- ARVCF: ENCODE-proximal
- PCNT: ENCODE-proximal
- INSYN2B: DoRothEA, ENCODE-proximal, PAZAR
- AAK1: DoRothEA, ENCODE-proximal, PAZAR
- PPP1R15A: CollecTRI, DoRothEA, DoRothEA-A, ENCODE-proximal, ORegAnno, PAZAR; PMID 22951020
- PCSK6: DoRothEA, ENCODE-distal, PAZAR
- PHF19: ENCODE-proximal
- RHCE: ENCODE-proximal
- CELA3A (chymotrypsin like elastase 3A): DoRothEA, PAZAR; PMID 21808000
- TXNDC2: DoRothEA, ENCODE-proximal, HOCOMOCO, PAZAR
- TANGO2: ENCODE-proximal
- CD99: DoRothEA, ENCODE-proximal, PAZAR
- BCR (BCR activator of RhoGEF and GTPase): DoRothEA, ENCODE-proximal, PAZAR
- GAGE12F: ENCODE-distal
- SHE: ARACNe-GTEx, DoRothEA, ENCODE-proximal, PAZAR
- CLUL1: ENCODE-proximal
- SRRM1: DoRothEA, PAZAR; PMID 21808000
- TINAGL1: ARACNe-GTEx, DoRothEA, ENCODE-distal, PAZAR; PMID 21808000
- GPR146: ARACNe-GTEx, CollecTRI, DoRothEA, DoRothEA-A, ORegAnno; PMID 22951020
- ENO1: DoRothEA, PAZAR; PMID 21808000
- ANGPT2: CollecTRI, DoRothEA, ENCODE-proximal, ExTRI, NTNU.Curated, PAZAR, TRRUST; PMID 22792348
- CCL2: DoRothEA, ENCODE-proximal, PAZAR
- QRFP: ENCODE-proximal
- PRKAB1: DoRothEA, ENCODE-proximal, PAZAR
- ZBTB17: DoRothEA, PAZAR; PMID 21808000
- ADGRF1: DoRothEA, ENCODE-proximal, PAZAR
- VIM: ENCODE-distal
- OPTN: ENCODE-distal
- ICAM2: DoRothEA, ENCODE-proximal, PAZAR
- HNF1A: ENCODE-distal
- LAMC3: ENCODE-proximal
- RAVER1: DoRothEA, ORegAnno; PMID 22951020
- HOOK3: ENCODE-proximal
- UNC45B: ENCODE-proximal
- PKIA: DoRothEA, ENCODE-proximal, PAZAR
- FLRT2: DoRothEA, ENCODE-proximal, PAZAR
- TTR: ENCODE-distal
- SGK1: DoRothEA, ENCODE-distal, ENCODE-proximal, ORegAnno, PAZAR; PMID 22951020
- ATP13A2 (ATPase cation transporting 13A2): DoRothEA, PAZAR; PMID 21808000
- WT1: CollecTRI, DoRothEA, DoRothEA-A, FANTOM4, HTRI, HTRIdb, PAZAR, Pavlidis2021, TFactS, TRRUST; PMID 19212333
- MAP4: DoRothEA, ENCODE-proximal, PAZAR
- ADORA2A-AS1: DoRothEA, ENCODE-proximal, PAZAR
- IL34: ENCODE-proximal
- PRDM2 (PR/SET domain 2): DoRothEA, PAZAR; PMID 21808000
- RAB34: ENCODE-distal
- ALDOC: ENCODE-distal
- SOD3: ENCODE-distal
- SLC4A1 (solute carrier family 4 member 1 (Diego blood group)): ENCODE-proximal
- GAGE2C: ENCODE-distal
- ICAM4: CollecTRI, DoRothEA, DoRothEA-A, JASPAR, ORegAnno; PMID 22951020
- FBXO17: ENCODE-distal
- GPRC5A: DoRothEA, ENCODE-proximal, PAZAR
- AP1G2: ENCODE-distal
- LAPTM5: DoRothEA, PAZAR; PMID 21808000
- NBPF1: ENCODE-proximal
- MEST: ENCODE-proximal
- EPB42 (erythrocyte membrane protein band 4.2): ENCODE-proximal
- RAB17: DoRothEA, ENCODE-distal, PAZAR
- ARHGDIB: DoRothEA, ENCODE-proximal, PAZAR
- ANXA2: DoRothEA, ENCODE-proximal, PAZAR
- AFP: DoRothEA, ENCODE-distal, PAZAR
- COMMD7: DoRothEA, ENCODE-proximal, PAZAR
- NAA38: DoRothEA, ENCODE-proximal, PAZAR
- MBOAT7: DoRothEA, ENCODE-proximal, JASPAR, PAZAR
- ZNF718: ENCODE-proximal
- CXCL8: DoRothEA, ENCODE-proximal, PAZAR
- IL33R: CollecTRI, DoRothEA, ENCODE-proximal, ExTRI, NTNU.Curated, PAZAR, TRRUST; PMID 22865859
- KRT19: DoRothEA, ENCODE-proximal, PAZAR
- VPS13D (vacuolar protein sorting 13 homolog D): DoRothEA, PAZAR, ReMap; PMID 21808000
- MIDEAS: DoRothEA, ENCODE-proximal, PAZAR
- C1R: ENCODE-distal
- NLE1: ENCODE-proximal
- ARID1A: DoRothEA, HOCOMOCO, PAZAR; PMID 21808000
- DEGS1: ENCODE-distal
- RHBG: ENCODE-distal
- FREM1: DoRothEA, ENCODE-distal, PAZAR
- IFNLR1: DoRothEA, PAZAR; PMID 21808000
- ALPL: DoRothEA, PAZAR; PMID 21808000
- MTHFR: DoRothEA, ENCODE-proximal, PAZAR; PMID 21808000
- MOGAT2: ENCODE-distal
- PSAP: DoRothEA, ENCODE-proximal, PAZAR
- ZIM2: ENCODE-distal
- USP20 (ubiquitin specific peptidase 20): ENCODE-distal
- PTTG1IP: DoRothEA, ENCODE-proximal, PAZAR
- ENC1: DoRothEA, ENCODE-proximal, PAZAR
- BNC1: DoRothEA, ENCODE-proximal, PAZAR
- SLC27A2: DoRothEA, ENCODE-distal, PAZAR
- TMEM119 (transmembrane protein 119): ENCODE-distal
- PRR19: DoRothEA, ORegAnno; PMID 22951020
- KIF17 (kinesin family member 17): ARACNe-GTEx, DoRothEA, PAZAR; PMID 21808000
- SEMA3A: DoRothEA, ENCODE-distal, PAZAR
- RASA3: DoRothEA, ENCODE-proximal, PAZAR
- SDE2: ENCODE-proximal
- NKD1: ENCODE-distal
- SERPINA1: ENCODE-distal
- PIN1P1: ENCODE-proximal
- HSD17B2: ENCODE-distal
- PRMT1 (protein arginine methyltransferase 1): ENCODE-distal
- UCP3 (uncoupling protein 3): ENCODE-proximal
- PDGFRA: ENCODE-distal
- SERINC2: DoRothEA, PAZAR; PMID 21808000
- CD4: ENCODE-distal
- NDRG2: ARACNe-GTEx, DoRothEA, ENCODE-distal, PAZAR
- PPP1R15B: DoRothEA, ENCODE-proximal, PAZAR
- VSIG2: ENCODE-proximal
- HCRTR2: CollecTRI, DoRothEA, HTRI, HTRIdb, Pavlidis2021; PMID 20156195
- SULT1A4: ENCODE-distal
- HP: ENCODE-distal
- GNB1L: ENCODE-proximal
- SERPINA4: ENCODE-distal
- ERAP2: DoRothEA, ENCODE-proximal, PAZAR
- HEMGN: ENCODE-proximal
- RSPH14: ENCODE-proximal
- CEP126: DoRothEA, ENCODE-proximal, PAZAR
- TMEM37: ENCODE-distal
- ESYT1: ENCODE-distal
- TMCO4: DoRothEA, PAZAR; PMID 21808000
- ITGA2B (integrin subunit alpha 2b): ENCODE-proximal
- ZNF280A: ENCODE-proximal
- LINC01554: DoRothEA, ENCODE-proximal, PAZAR
- SLC25A37: DoRothEA, ENCODE-distal, PAZAR
- UBAC1: ENCODE-distal
- TAF12: DoRothEA, PAZAR; PMID 21808000
- ARHGEF10L: ENCODE-distal
- CAPN2: DoRothEA, ENCODE-proximal, PAZAR
- PRODH2: ENCODE-distal
- IL1RN: ENCODE-distal
- SLC12A3: ENCODE-proximal
- TGM2: DoRothEA, ENCODE-proximal, PAZAR
- C5orf24: DoRothEA, ENCODE-proximal, PAZAR
- LYPD1: ENCODE-distal
- LRRC32: DoRothEA, ENCODE-distal, PAZAR
- FAM43A: ARACNe-GTEx, DoRothEA, ENCODE-distal, PAZAR
- AOC3: ENCODE-distal
- LZTR1: ENCODE-proximal
- TESC: DoRothEA, ENCODE-distal, PAZAR
- MYCT1: ARACNe-GTEx, DoRothEA, ENCODE-proximal, PAZAR
- PLSCR2: CollecTRI, DoRothEA, DoRothEA-A, HOCOMOCO, JASPAR, ORegAnno; PMID 22951020
- AZGP1: CollecTRI, ENCODE-distal, ExTRI, NTNU.Curated; PMID 19684615
- DDX47: DoRothEA, ENCODE-proximal, PAZAR
- TPM1: DoRothEA, ENCODE-distal, PAZAR
- SRSF10: DoRothEA, PAZAR; PMID 21808000
- EVA1C: DoRothEA, ENCODE-proximal, PAZAR
- NOTUM (notum, palmitoleoyl-protein carboxylesterase): ENCODE-distal
- MED15: DoRothEA, ENCODE-proximal, PAZAR
- QKI: DoRothEA, ENCODE-distal, PAZAR
- FAM78A: ENCODE-proximal
- SERPINE1: DoRothEA, ENCODE-proximal, PAZAR
- TM2D2: ENCODE-proximal
- PPARG: CollecTRI, DoRothEA, DoRothEA-A, ExTRI, HTRI, HTRIdb, NTNU.Curated, PAZAR, SIGNOR, TFactS, TRRUST; PMID 15896659, 18522800, 19772889
- LBH: DoRothEA, ENCODE-distal, PAZAR
- C21orf58: ENCODE-proximal
- ITIH2: ENCODE-distal
- NTF3: DoRothEA, ENCODE-distal, PAZAR
- DCP1A: DoRothEA, ENCODE-proximal, PAZAR
- CYB5D1: ENCODE-proximal
- ATP8B1: DoRothEA, ENCODE-distal, PAZAR
- FN1: DoRothEA, ENCODE-distal, PAZAR
- FAM241A: DoRothEA, ENCODE-proximal, PAZAR
- TM4SF1: DoRothEA, ENCODE-proximal, PAZAR
- HPN (hepsin): DoRothEA, ENCODE-distal, PAZAR
- CLCN3: DoRothEA, ENCODE-proximal, PAZAR
- HES2: DoRothEA, PAZAR; PMID 21808000
- H3C3: ENCODE-proximal
- AP2M1: ENCODE-distal
- LTBP2: DoRothEA, ENCODE-proximal, PAZAR
- ANXA3: DoRothEA, ENCODE-proximal, PAZAR
- DGCR8: ENCODE-proximal
- GPR162: ENCODE-distal
- HTR5A: CollecTRI, DoRothEA, DoRothEA-A, ORegAnno, PAZAR; PMID 22951020
- EDN1: CollecTRI, DoRothEA, ENCODE-distal, ENCODE-proximal, ExTRI, HOCOMOCO, NTNU.Curated, PAZAR; PMID 11278891, 1370462, 21533184, 7623817, 9809984
- THBS1: DoRothEA, ENCODE-proximal, PAZAR
- SERPINF2: ENCODE-distal
- ROBO4 (roundabout guidance receptor 4): ARACNe-GTEx, DoRothEA, ENCODE-proximal, PAZAR
- GUCA1B: ENCODE-proximal
- RNASET2: DoRothEA, ENCODE-distal, PAZAR
- CLDN11: DoRothEA, ENCODE-distal, PAZAR
- ASL: ENCODE-distal
- EGR1: DoRothEA, ENCODE-proximal, PAZAR
- CD93: DoRothEA, ENCODE-distal, PAZAR
- RNF121: DoRothEA, ENCODE-proximal, PAZAR
- AMN: ENCODE-distal
- SULT1A2: ENCODE-distal
- H2BC11: ENCODE-proximal
- SDCBP (syndecan binding protein): DoRothEA, ENCODE-proximal, PAZAR
- NTSR1: DoRothEA, ENCODE-proximal, PAZAR
- LAMA4: DoRothEA, ENCODE-distal, PAZAR
- PLXND1: ARACNe-GTEx, DoRothEA, ENCODE-distal, PAZAR
- SDCBP2: DoRothEA, ENCODE-proximal, PAZAR
- PKIG: DoRothEA, ENCODE-proximal, PAZAR
- CXCL2: DoRothEA, ENCODE-proximal, PAZAR
- CLDN2: DoRothEA, ENCODE-proximal, PAZAR
- DEFB136: ENCODE-proximal
- PAPPA (pappalysin 1): DoRothEA, ENCODE-proximal, PAZAR
- SLC6A9: DoRothEA, ENCODE-proximal, PAZAR
- BCAR3: DoRothEA, ENCODE-proximal, PAZAR, ReMap
- EIF4G3: DoRothEA, PAZAR; PMID 21808000
- PTPRU: DoRothEA, PAZAR; PMID 21808000
- GNAZ: ENCODE-proximal
- GATA6 (GATA binding protein 6): DoRothEA, ENCODE-proximal, PAZAR
- DCAF11: ENCODE-distal
- PADI2: DoRothEA, PAZAR; PMID 21808000
- MYL12A: DoRothEA, ENCODE-proximal, PAZAR
- RNASE2: CollecTRI, DoRothEA, HTRI, HTRIdb, Pavlidis2021; PMID 19279013
- HSPG2: DoRothEA, ENCODE-proximal, PAZAR; PMID 21808000
- ADAM9: DoRothEA, ENCODE-proximal, PAZAR
- SERPINB2: DoRothEA, ENCODE-proximal, PAZAR
- EFHD2 (EF-hand domain family member D2): DoRothEA, ENCODE-proximal, PAZAR; PMID 21808000
- NR3C1: DoRothEA, ENCODE-proximal, PAZAR
- RASAL3: DoRothEA, ENCODE-proximal, PAZAR
- ELOVL2: ENCODE-distal
- ART4: DoRothEA, ENCODE-proximal, PAZAR
- SIN3B: DoRothEA, ENCODE-proximal, PAZAR
- ADH1A: CollecTRI, DoRothEA, DoRothEA-A, ExTRI, GOA, HTRI, HTRIdb, NTNU.Curated, TRRUST; PMID 16153155
- EPHA2: ARACNe-GTEx, DoRothEA, PAZAR; PMID 21808000
- HMGN2: ENCODE-distal
- WFDC1: DoRothEA, ENCODE-distal, PAZAR
- TSEN34: ENCODE-proximal
- FGL1 (fibrinogen like 1): ENCODE-distal
- GRAMD1A: DoRothEA, ENCODE-distal, PAZAR
- ZNF792: ARACNe-GTEx, DoRothEA, ENCODE-proximal, PAZAR
- FOXL1: DoRothEA, ENCODE-distal, PAZAR
- PYCR2: ENCODE-proximal
- COPG1 (coat protein complex I subunit gamma 1): ENCODE-distal
- ALB: ENCODE-distal
- IFFO2: DoRothEA, PAZAR; PMID 21808000
- ACOT7: DoRothEA, PAZAR; PMID 21808000
- STAT5A: ENCODE-distal
- APOH: DoRothEA, ENCODE-distal, PAZAR
- MPP4: DoRothEA, ENCODE-proximal, JASPAR, PAZAR
- CA6: DoRothEA, PAZAR; PMID 21808000
- DNAJB2: ENCODE-proximal
- HEPACAM: DoRothEA, ENCODE-distal, PAZAR
- ANKRD30BL: DoRothEA, ENCODE-proximal, PAZAR
- H2AC7 (H2A clustered histone 7): ENCODE-proximal
- LYZ (lysozyme): ENCODE-distal
- GP1BB: ENCODE-proximal
- SLC44A1: DoRothEA, ENCODE-proximal, PAZAR
- CELA3B: DoRothEA, PAZAR; PMID 21808000
- HEBP2: DoRothEA, ENCODE-proximal, PAZAR
- BRCA1 (BRCA1 DNA repair associated): ENCODE-distal
- FUT6: ENCODE-distal
- CEACAM1: ENCODE-distal
- ARFGEF2: DoRothEA, ENCODE-proximal, PAZAR
- CCRL2: CollecTRI, DoRothEA, DoRothEA-A, HOCOMOCO, ORegAnno, PAZAR; PMID 22951020
- CTSH: CollecTRI, DoRothEA, DoRothEA-A, ENCODE-distal, ORegAnno, PAZAR; PMID 22951020
- TMEM26: DoRothEA, ENCODE-proximal, PAZAR
- COL1A2: DoRothEA, ENCODE-distal, PAZAR
- KRT10-AS1: ENCODE-proximal
- PXN: DoRothEA, ENCODE-proximal, PAZAR
- GJA4: ENCODE-distal
- MAP3K14: ENCODE-proximal
- MAN1C1: ENCODE-distal
- MACC1: DoRothEA, ENCODE-proximal, PAZAR
- SLC25A1: DoRothEA, ENCODE-proximal, PAZAR
- TBX4: ENCODE-distal
- PECR: ENCODE-distal
- RNASE1: DoRothEA, ENCODE-distal, PAZAR
- GPX2: ENCODE-distal
- GTPBP2: ENCODE-proximal
- EBI3: ENCODE-distal
- TM4SF5: ENCODE-distal
- LEKR1: DoRothEA, ENCODE-proximal, PAZAR
- SH2B3: ARACNe-GTEx, DoRothEA, ENCODE-proximal, PAZAR
- FKBP9: ENCODE-distal
- ERRFI1: DoRothEA, PAZAR; PMID 21808000
- ARL6IP5: DoRothEA, ENCODE-proximal, PAZAR
- CCDC116: ENCODE-proximal
- FAM107B: DoRothEA, ENCODE-proximal, PAZAR
- GNG11: ENCODE-distal
- MMD: DoRothEA, ENCODE-distal, PAZAR
- MECR: DoRothEA, PAZAR; PMID 21808000
- CAMTA1: DoRothEA, PAZAR; PMID 21808000
- TSHB: CollecTRI, DoRothEA, ExTRI, NTNU.Curated, Pavlidis2021, SIGNOR, TRRUST; PMID 12385825, 16396960, 17244762, 18594277, 18653622, 19103719, 20838640, 21533184 and 1 more
- NAPSA: ENCODE-distal
- TRNP1: DoRothEA, PAZAR; PMID 21808000
- ISM2: ENCODE-distal
- P2RX6: DoRothEA, ENCODE-proximal, ORegAnno; PMID 22951020
- HOXA2: ENCODE-proximal
- TMEM278: DoRothEA, PAZAR; PMID 21808000
- ETFB (electron transfer flavoprotein subunit beta): ENCODE-distal
- FABP3: ENCODE-distal
- H4C9: DoRothEA, ENCODE-proximal, PAZAR
- LIMS1: DoRothEA, ENCODE-proximal, PAZAR
